Regulon: Cobalamin regulon
Species: Thermotoga neapolitana DSM 4359
Database: RegPrecise 3
Biological process: Cobalamin biosynthesis
Effector: Adenosylcobalamin
Regulator family: RF00174
Regulog: Cobalamin - Thermotogales
Regulator type: RNA regulatory element
Size: 3 genes in 1 operons
Method: comparative genomics reconstruction; positions are relative to the first gene's start codon

Regulated operons:
Operon btuF-btuC-btuD
  Element: AACCTCCCTCACCGT... at -219 (score 105.3)
  btuF (CTN_0612): Vitamin B12 ABC transporter, B12-binding component BtuF
  btuC (CTN_0613): Vitamin B12 ABC transporter, permease component BtuC
  btuD (CTN_0614): Vitamin B12 ABC transporter, ATPase component BtuD
